Drug: Cloranolol (INN)
KEGG drug D07183

Properties:
  Formula: C13H19Cl2NO2
  Exact mass: 291.0793
  Mol weight: 292.2015

Efficacy:
  beta-Adrenergic receptor antagonist

Targets:
  ADRB

Pathways of the targets:
  Calcium signaling pathway (hsa04020)
  Neuroactive ligand-receptor interaction (hsa04080)
  Adrenergic signaling in cardiomyocytes (hsa04261)

Interactions:
  Drug interaction

Class:
  Cardiovascular agent
  DG01466  Adrenergic receptor antagonist
  DG01464  beta-Adrenergic receptor antagonist (Beta blocker)
  DG01653  Antiarrhythmics
  DG01806  Class II antiarrhythmic agent

Classification:
  Anatomical Therapeutic Chemical (ATC) classification > C CARDIOVASCULAR SYSTEM > C07 BETA BLOCKING AGENTS > C07A BETA BLOCKING AGENTS > C07AA Beta blocking agents, non-selective > C07AA27 Cloranolol
  Drug groups > Cardiovascular agent > DG01466  Adrenergic receptor antagonist > DG01464  beta-Adrenergic receptor antagonist (Beta blocker)
  Drug groups > Cardiovascular agent > DG01653  Antiarrhythmics > DG01806  Class II antiarrhythmic agent
  Target-based classification of drugs > G Protein-coupled receptors > Rhodopsin family > Adrenaline > ADRB

Comment:
  Propranolol derivative
  ATC code: C07AA27

Cross-references:
  CAS: 39563-28-5
  PubChem: 51091521
  LigandBox: D07183
  NIKKAJI: J16.607C
